# Aqp5 (aquaporin 5)

Organism: Mus musculus
Source: PhosphoSitePlus regulatory sites

Modified sites with a known effect (1):
- T259 phosphorylation: HREERKKtIELTAH_ | function: intracellular localization | process: signaling pathway regulation | note: cAMP signaling | PMID 21633078

Protein type: Channel, misc.; Membrane protein, integral; Membrane protein, multi-pass; Transporter; Transporter, aquaporin family
UniProt: Q9WTY4
